HIST2H2AB: innate immunity interactions
Curated in InnateDB. Organism: Homo sapiens.

- HIST2H2AB interacts with HNF1A (physical association). coimmunoprecipitation, hepatocyte, hepatoma cell line, PMID 18160415; affinity chromatography technology, PMID 18160415
- RNF2 interacts with HIST2H2AB (physical association). anti bait coimmunoprecipitation, epithelial cell, prostate gland, PMID 24457600; affinity chromatography technology, PMID 24457600
- SUZ12 interacts with HIST2H2AB (physical association). anti bait coimmunoprecipitation, epithelial cell, prostate gland, PMID 24457600; affinity chromatography technology, PMID 24457600
- ZNF707 interacts with HIST2H2AB (physical association). anti tag coimmunoprecipitation, epithelial cell, embryonic kidney cell line, PMID 26186194